# FCRLB
Organism: Homo sapiens
Identifier: Q6BAA4
Protein name: Fc receptor-like B

Regulation collected from pathway and interaction resources:
- CREB1 (Cyclic AMP-responsive element-binding protein 1) activates FCRLB [SPIKE; PMID 20864035]
- AR (Androgen receptor) regulates transcription of FCRLB [HTRIdb; PMID 20610535]

Intercellular roles and location: extracellular, intracellular, receptor, transmembrane